DSG1
Organism: Homo sapiens
Identifier: Q02413
Protein name: Desmoglein-1

Regulation collected from pathway and interaction resources:
DSC1 (Desmocollin-1) acts on DSG1 [CellChatDB, CellPhoneDB, CellTalkDB, HINT, ICELLNET, LRdb, connectomeDB2020; PMID 27298358, 19136012, 9606214]
DSC2 (Desmocollin-2) acts on DSG1 [CellChatDB, CellPhoneDB, CellTalkDB, HPRD, ICELLNET, LRdb, connectomeDB2020; PMID 27298358, 9443898]
CASP3 (Caspase-3) activates DSG1 [ELM, Wang; PMID 16286477]
DSC3 (Desmocollin-3) acts on DSG1 [CellChatDB, CellPhoneDB, CellTalkDB, ICELLNET, LRdb, connectomeDB2020; PMID 27298358]
Signalling regulators without a cited paper, each acts on DSG1: ATM [SPIKE]
Signalling regulators without a cited paper, each activates DSG1: PHGDH [Wang]
Binding partners, no direction known: JUP [HINT, HPRD; PMID 19136012, 9606214, 12847106, 7738346]; PKP1 [HINT, HPRD; PMID 19136012, 9606214]; PKP2 [HPRD, Lit-BM-17; PMID 11790773]; PKP3 [HPRD, Lit-BM-17; PMID 12707304]

Intercellular roles and location: adhesion, cell adhesion, cell surface, cell surface ligand, desmosome, extracellular, intracellular, matrix adhesion, plasma membrane, plasma membrane transmembrane, transmembrane, transmembrane predicted